Reaction: NADH + H(+) + 3-oxo-5beta-cholan-24-oate = isolithocholate + NAD(+)
Mass and charge balanced.
Compounds:
- NADH (MNXM10; chebi:57945), C21H27N7O14P2, charge -2, SMILES NC(=O)C1=CN([C@@H]2O[C@H](COP(=O)([O-])OP(=O)([O-])OC[C@H]3O[C@@H](N4C=NC5=C4N=CN=C5N)[C@H](O)[C@@H]3O)[C@@H](O)[C@H]2O)C=CC1
- H(+) (MNXM1; mnx:PROTON), H, charge 1, SMILES [H+]
- 3-oxo-5beta-cholan-24-oate (MNXM734585; chebi:11867), C24H37O3, charge -1, SMILES C[C@H](CCC(=O)[O-])[C@H]1CC[C@H]2[C@@H]3CC[C@@H]4CC(=O)CC[C@]4(C)[C@H]3CC[C@]12C
- isolithocholate (MNXM162429; chebi:87728), C24H39O3, charge -1, SMILES C[C@H](CCC(=O)[O-])[C@H]1CC[C@H]2[C@@H]3CC[C@@H]4C[C@@H](O)CC[C@]4(C)[C@H]3CC[C@]12C
- NAD(+) (MNXM8; chebi:57540), C21H26N7O14P2, charge -1, SMILES NC(=O)C1=CC=C[N+]([C@@H]2O[C@H](COP(=O)([O-])OP(=O)([O-])OC[C@H]3O[C@@H](N4C=NC5=C4N=CN=C5N)[C@H](O)[C@@H]3O)[C@@H](O)[C@H]2O)=C1

The same reaction in each source database:
- KEGG: Isolithocholate + NAD+ <=> 3-Oxo-5beta-cholanate + NADH + H+
- MetaCyc: isolithocholate + NAD+ <= 3-dehydrolithocholate + NADH + H+
- Rhea: 3-oxo-5beta-cholan-24-oate + NADH + H(+) = isolithocholate + NAD(+)
- SABIO-RK: NADH + H+ + 3-Oxo-5beta-cholanate = NAD+ + 3beta-Hydroxy-5beta-cholanate
- ModelSEED: NAD + Isolithocholate = NADH + H+ + 3-Oxo-5beta-cholanate

Names: isolithocholate:NAD+ 3-oxidoreductase; alcohol dehydrogenase; 3beta-hydroxycholanate 3-dehydrogenase (NAD(+))
EC numbers: 1.1.1.1 (alcohol dehydrogenase); 1.1.1.391 (3beta-hydroxycholanate 3-dehydrogenase (NAD(+)))
Source identifiers: KEGG R11144, MetaCyc RXN-17409, Rhea 47508, SABIO-RK 10110, ModelSEED rxn41954
MetaNetX MNXR151007
